S-adenosyl-L-methionine biosynthesis in Marinobacter nauticus (strain ATCC 700491 / DSM 11845 / VT8) (Marinobacter aquaeolei)

Class: Amino-acid biosynthesis

Sub-pathway: S-adenosyl-L-methionine from L-methionine
Step 1 of 1: S-adenosylmethionine synthase, gene metK (Maqu_3042), UniProt A1U547, EC 2.5.1.6
  L-methionine + ATP + H2O = S-adenosyl-L-methionine + phosphate + diphosphate [RHEA:21080]
  Cofactors: Mg(2+), K(+)
  Location: Cytoplasm
  Evidence for the pathway: by sequence model
